Organism: Meyerozyma guilliermondii (strain ATCC 6260 / CBS 566 / DSM 6381 / JCM 1539 / NBRC 10279 / NRRL Y-324) (Yeast) (Candida guilliermondii)

Member: Elongation factor 2, gene EFT2, UniProt A5DI11, EC 3.6.5.-
  GTP + H2O => GDP + phosphate + H(+) [RHEA:19669]
  Location: Cytoplasm
  Function: Catalyzes the GTP-dependent ribosomal translocation step during translation elongation. During this step, the ribosome changes from the pre-translocational (PRE) to the post-translocational (POST) state as the newly formed A-site-bound peptidyl-tRNA and P-site-bound deacylated tRNA move to the P and E sites, respectively. Catalyzes the coordinated movement of the two tRNA molecules, the mRNA and conformational changes in the ribosome.
Member: Elongation factor G, mitochondrial, gene MEF1, UniProt A5DK38
  Location: Mitochondrion
  Function: Mitochondrial GTPase that catalyzes the GTP-dependent ribosomal translocation step during translation elongation. During this step, the ribosome changes from the pre-translocational (PRE) to the post-translocational (POST) state as the newly formed A-site-bound peptidyl-tRNA and P-site-bound deacylated tRNA move to the P and E sites, respectively. Catalyzes the coordinated movement of the two tRNA molecules, the mRNA and conformational changes in the ribosome.
  Evidence for the pathway: by sequence model
Member: Elongation factor 1-alpha, gene TEF1, UniProt A5DPE3
  Location: Cytoplasm
  Function: This protein promotes the GTP-dependent binding of aminoacyl-tRNA to the A-site of ribosomes during protein biosynthesis.
Member: Elongation factor Tu, mitochondrial, gene TUF1, UniProt A5DN78, EC 3.6.5.3
  GTP + H2O => GDP + phosphate + H(+) [RHEA:19669]
  Location: Mitochondrion matrix
  Evidence for the pathway: by similarity

Pathway: polypeptide chain elongation (protein biosynthesis) in Meyerozyma guilliermondii (strain ATCC 6260 / CBS 566 / DSM 6381 / JCM 1539 / NBRC 10279 / NRRL Y-324) (Yeast) (Candida guilliermondii).
